Organism: Homo sapiens

Regulation collected from pathway and interaction resources:
- AR (Androgen receptor) regulates transcription of [this gene product] [HTRIdb; PMID 20610535]
- FOXP3 (Forkhead box protein P3) regulates transcription of [this gene product] [HTRIdb; PMID 20554955]

Target: ANKDD1B
Identifier: A6NHY2
Protein name: Ankyrin repeat and death domain-containing protein 1B